# PsrA regulon

Organism: Marinobacter aqueolei
Source: RegPrecise 3
Regulator type: Transcription factor
Regulation mode: repressor
Size: 10 genes in 8 operons
Method: comparative genomics reconstruction; positions are relative to the first gene's start codon

Regulated operons:
Operon Maqu_0515
  Site: ATTCAAACGCCCGTATGAAG at -91 (score 5.4)
  Maqu_0515: Acyl-CoA dehydrogenase (EC 1.3.99.3)
Operon etfB-etfA
  Sites: AATCAAACAAACGTTTGTTT at -172 (score 5.4); AAACAAACGTTTGTTTGAAA at -168 (score 5.7)
  etfB (Maqu_1471): Electron transfer flavoprotein, beta subunit
  etfA (Maqu_1470): Electron transfer flavoprotein, alpha subunit
Operon Maqu_1467
  Site: ATTCATACATTCGTTTGAAC at -31 (score 5.5)
  Maqu_1467: putative saccharopine dehydrogenase
Operon acdH1
  Site: TTTCAAACGAGTGTTTAATT at -115 (score 5.8)
  acdH1 (Maqu_2750): Acyl-CoA dehydrogenase (EC 1.3.99.3)
Operon fadB-fadA
  Site: ATTCAAACGACTGTATGAAT at -132 (score 5.9)
  fadB (Maqu_1144): Enoyl-CoA hydratase (EC 4.2.1.17) / Delta(3)-cis-delta(2)-trans-enoyl-CoA isomerase (EC 5.3.3.8) / 3-hydroxyacyl-CoA dehydrogenase (EC 1.1.1.35) / 3-hydroxybutyryl-CoA epimerase (EC 5.1.2.3)
  fadA (Maqu_1145): 3-ketoacyl-CoA thiolase (EC 2.3.1.16) @ Acetyl-CoA acetyltransferase (EC 2.3.1.9)
Operon psrA
  Sites: CTTCAAACGTATGTTTCAAA at -50 (score 5.4); TTTCAAACAGACGTTTGCTA at -37 (score 5.3)
  psrA (Maqu_1938): Predicted transcriptional regulator for fatty acid degradation PsrA, TetR family
Operon etfD
  Sites: TTTCAAACAAACGTTTGTTT at -170 (score 5.6); AAACAAACGTTTGTTTGATT at -166 (score 5.6)
  etfD (Maqu_1472): Electron transfer flavoprotein-ubiquinone oxidoreductase (EC 1.5.5.1)
Operon scp
  Site: ATTAAAACAAGCGTTCGATC at -158 (score 5)
  scp (Maqu_1531): Sterol-binding domain protein

Biological process: Fatty acid degradation
Effector: Oleate
Regulator family: TetR
Regulator locus tag: Maqu_1938
Regulog: PsrA - Oceanospirillales/Alteromonadales
